Automatic matches of the figure's words to Homo sapiens gene names (unchecked): CIT, GIP, MAL

Caption: Schematic of [U-13C6]-glucose metabolism in the brain. Simplified schematic of 13C-labelling patterns following the metabolism of [U-13C6]-glucose via glycolysis, pentose phosphate pathway (PPP) and the TCA cycle. Empty circles represent 12C and black-filled circles represent 13C. Grey coloured intermediates represent the metabolites that were not measured in this study. Glucose (GLC), glucose 1-phosphate (G1P); glucose 6-phosphate (G6P); fructose 6-phosphate (F6P); fructose 1,6-bisphosphate (F16BP); glyceraldehyde 3-phosphate (GA3P); dihydroxyacetone phosphate (DHAP); 1,3-bisphosphoglycerate (13BPG); 3-phosphoglycerate (3PG); 2-phosphoglycerate (2PG); phosphoenolpyruvate (PEP); pyruvate (PYR); Acetyl CoA (Ac-CoA); citrate (CIT); aconitate (ACO); 2-oxoglutarate (2OG); succinate (SUC); fumarate (FUM); malate (MAL); oxaloacetate (OAA), ribulose 5-phosphate (RL5P). Please note that G6P can be produced from glycogen and lactate can leave the brain.
Paper: Triheptanoin alters [U-13C6]-glucose incorporation into glycolytic intermediates and increases TCA cycling by normalizing the activities of pyruvate dehydrogenase and oxoglutarate dehydrogenase in a chronic epilepsy mouse model. Tanya McDonald, et al. J Cereb Blood Flow Metab. 2020 Mar;40(3):678-691. PMC7026856, F1
Pathway figure: [U-13C6]-glucose metabolism in the brain
